Caption: Model for the internalization and recycling of Wls. Newly synthesized Wls is transported by the anterograde transport pathway from the TGN to the cell surface. At the cell surface Wls is recruited into clathrin-coated pits by interaction of the adaptor AP2 with the YEGL motif in the third intracellular loop of Wls. Internalization of Wls by clathrin-mediated endocytosis requires dynamin I. Internalized Wls is then recycled to the TGN by retrograde transport from the early endosomes. Mutation of the YEGL motif in the third intracellular loop of Wls results in an internalization-defective Wls which accumulates on the cell surface and is blocked in recycling.
Paper: Identification of an Endocytosis Motif in an Intracellular Loop of Wntless Protein, Essential for Its Recycling and the Control of Wnt Protein Signaling. Isabelle Gasnereau, et al. J Biol Chem. 2011 Dec 16;286(50):43324-43333. PMC3234804, F7
Pathway figure: Model for the internalization and recycling of Wls
